Left side:
- 2',3'-cGAMP [2'-3'-cGAMP(2−)] (outside): CHEBI:143093; formula C20H22N10O13P2, charge -2; SMILES Nc1nc2c(ncn2[C@@H]2O[C@@H]3COP(=O)([O-])O[C@H]4[C@@H](O)[C@H](n5cnc6c(N)ncnc65)O[C@@H]4COP(=O)([O-])O[C@@H]2[C@@H]3O)c(=O)[nH]1
- 5-amino-1-(5-phospho-beta-D-ribosyl)imidazole-4-carboxamide [5-amino-1-(5-phospho-D-ribosyl)imidazole-4-carboxamide(2−)] (inside): CHEBI:58475; formula C9H13N4O8P, charge -2; SMILES NC(=O)c1ncn([C@@H]2O[C@H](COP(=O)([O-])[O-])[C@@H](O)[C@H]2O)c1N
Right side:
- 2',3'-cGAMP [2'-3'-cGAMP(2−)] (inside): CHEBI:143093; formula C20H22N10O13P2, charge -2; SMILES Nc1nc2c(ncn2[C@@H]2O[C@@H]3COP(=O)([O-])O[C@H]4[C@@H](O)[C@H](n5cnc6c(N)ncnc65)O[C@@H]4COP(=O)([O-])O[C@@H]2[C@@H]3O)c(=O)[nH]1
- 5-amino-1-(5-phospho-beta-D-ribosyl)imidazole-4-carboxamide [5-amino-1-(5-phospho-D-ribosyl)imidazole-4-carboxamide(2−)] (outside): CHEBI:58475; formula C9H13N4O8P, charge -2; SMILES NC(=O)c1ncn([C@@H]2O[C@H](COP(=O)([O-])[O-])[C@@H](O)[C@H]2O)c1N
Reaction SMILES (left to right): NC1=NC2=C(/N=C\N2[C@@H]2O[C@@H]3COP(=O)([O-])O[C@H]4[C@@H](O)[C@H](N5/C=N\C6=C5N=CN=C6N)O[C@@H]4COP(=O)([O-])O[C@@H]2[C@@H]3O)C(=O)N1.[H][C@]1(COP(=O)([O-])[O-])O[C@@]([H])(N2C=NC(C(N)=O)=C2N)[C@H](O)[C@@H]1O>>NC1=NC2=C(/N=C\N2[C@@H]2O[C@@H]3COP(=O)([O-])O[C@H]4[C@@H](O)[C@H](N5/C=N\C6=C5N=CN=C6N)O[C@@H]4COP(=O)([O-])O[C@@H]2[C@@H]3O)C(=O)N1.[H][C@]1(COP(=O)([O-])[O-])O[C@@]([H])(N2C=NC(C(N)=O)=C2N)[C@H](O)[C@@H]1O
Status: approved, transport across a membrane, chemically balanced.

Enzymes curated in Swiss-Prot (1 proteins, 1 organisms):
- Homo sapiens (Human): SLC19A1, Reduced folate transporter (P41440; physiological direction left-to-right; experimental; PMID:31126740, PMID:36265513, PMID:31511694)

Literature: PMID:22554803, PMID:31126740

These participants make up RHEA:60464: 2',3'-cGAMP(out) + 5-amino-1-(5-phospho-beta-D-ribosyl)imidazole-4-carboxamide(in) = 2',3'-cGAMP(in) + 5-amino-1-(5-phospho-beta-D-ribosyl)imidazole-4-carboxamide(out)
